AMHR2 (Homo sapiens): relations recorded in INOH
Pathway Commons derived these pairs by rule from the database's reactions. Any PMIDs belong to those reactions, and may not test the pair. Where INOH names a whole class, such as kinases, every member is listed, tested or not.

AMHR2 changes the state of AKT1 [PMID 13678960, 15996891, 16303314]; AKT2 [PMID 13678960, 15996891, 16303314]; AKT3 [PMID 13678960, 15996891, 16303314].
AMHR2 controls phosphorylation of AKT1 [PMID 15996891, 16303314]; AKT2 [PMID 15996891, 16303314]; AKT3 [PMID 15996891, 16303314].